CCDC88A
Type: protein
Organism: Homo sapiens
Identifier: Q3V6T2
Protein name: Girdin

Curated causal relations that act on it:
AKT (protein family: AKT1, AKT2, AKT3) acts, with unknown effect, on CCDC88A by phosphorylation at Ser1417 (INRERQKsLTLTPTR).
  Evidence (PMID 16139227; Homo sapiens): Akt phosphorylates serine at position 1416 in girdin, and phosphorylated girdin accumulates at the leading edge of migrating cells.

AKT1 (RAC-alpha serine/threonine-protein kinase) acts, with unknown effect, on CCDC88A by phosphorylation at Ser1417 (INRERQKsLTLTPTR).
  Evidence (PMID 16139227; Homo sapiens): Akt phosphorylates serine at position 1416 in girdin, and phosphorylated girdin accumulates at the leading edge of migrating cells.